Reaction: all-trans-beta-carotene + O2 = 2 all-trans-retinal
Mass and charge balanced.

The same reaction in each source database:
- BiGG: 2 All-trans-Retinal = O2 O2 + Beta-Carotene
- BiGG: 2 All-trans-Retinal = Beta-Carotene + O2 O2
- KEGG: beta-Carotene + Oxygen <=> 2 Retinal
- MetaCyc: beta-carotene + dioxygen => 2 all-trans-retinal
- Rhea: all-trans-beta-carotene + O2 = 2 all-trans-retinal
- ModelSEED: O2 + beta-Carotene = 2 Retinal
- VMH: O2 + beta-carotene => 2 retinal

Names: Beta-Carotene dioxygenase; Beta-carotene 15,15'-monooxygenase; beta-carotene:oxygen 15,15'-oxidoreductase (bond-cleaving); beta-Carotene:oxygen 15,15'-oxidoreductase (bond-cleaving); R00032; beta-carotene 15,15'-dioxygenase, carotene dioxygenase; beta-carotene 15,15'-monooxygenase; carotene 15,15'-dioxygenase; R_CAROMO; beta-carotene 15,15'-dioxygenase
EC numbers: 1.13.11.63 (beta-carotene 15,15'-dioxygenase); 1.14.99.36 (Transferred entry: 1.13.11.63)
Source identifiers: BiGG BCDO, BiGG CAROMO, KEGG R00032, MetaCyc RXN-13374, Rhea 32887, ModelSEED rxn00025, ModelSEED rxn35456, VMH BCDO
MetaNetX MNXR153092
